Caption: Glucoraphanin conversion to sulforaphane and its metabolites: The β-glucosyl moiety is cleaved from glucoraphanin by the β-thioglucosidase myrosinase, to form an unstable thiohydroximate-O-sulfonate. In a following non-enzymatic rearrangement the sulfate moiety is released producing sulforaphane (SF) and other breakdown products including SF-nitrile. SF then can be converted at extremely low levels to SF-glucuronide or SF-sulfate (not pictured), but primarily it enters the mercapturic acid pathway and sequentially forms one of 4 metabolites -- sulforaphane glutathione (SF-GSH), sulforaphane-cysteinylglycine (SF-Cys-Gly), sulforaphane-L-cysteine (SF-Cys), sulforaphane N-acetyl-L-cysteine (SF-NAC)
Paper: Exogenous myrosinase from mustard seed increases bioavailability of sulforaphane from a glucoraphanin-rich broccoli seed extract in a randomized clinical study. Angela Mastaloudis, et al. Sci Rep. 2026;16(NA). PMC12996352, F1
Pathway figure: Glucoraphanin conversion to sulforaphane and its metabolites: The Beta-glucosyl moiety is cleaved from glucoraphanin by the Beta-thioglucosidase myrosinase, to form an unstable thiohydroximate-O-sulfonate
